# Thbs|Thbs2
Organism: Mus musculus

Receptors in cell-cell communication lists:
Itga2+Itgb1: listed by Baccin 2020; ecm ligand; curators' verdict: correct; PMID 16988024